BMAL1-NPAS2-RXRA complex
Homo sapiens, CORUM

Formation of the BMAL1-NPAS2(MOP4)-RXRA complex negatively regulates MOP4/BMAL1-mediated transcriptional activation of clock gene expression in vascular cells.

Synonyms: BMAL1-MOP4-RXRA complex
Functions: nucleus; regulation of DNA-templated transcription; regulation of circadian rhythm; cellular response to retinoic acid
Drugs: Using luciferase reporter gene experiments in NIH3T3 cells, it was shown that alitretinoin inhibits the activity of the BMAL1-NPAS2-RXRA complex (PMID: 11439184).
Cell line: in vitro
Purification: gst pull down; electrophoretic mobility shift assay
Reference: PMID 11439184

Subunits (3):
- BMAL1 (basic helix-loop-helix ARNT like 1): Basic helix-loop-helix ARNT-like protein 1
- NPAS2 (neuronal PAS domain protein 2): Neuronal PAS domain-containing protein 2
- RXRA (retinoid X receptor alpha): Retinoic acid receptor RXR-alpha
